An enzyme

## Reaction
2-O-alpha-D-glucopyranosyl-glycerol + phosphate = alpha-D-glucose 1-phosphate + glycerol

## Reactions in KEGG
2-O-(alpha-D-Glucopyranosyl)glycerol + Orthophosphate <=> D-Glucose 1-phosphate + Glycerol (R12243)

## Substrates
2-O-alpha-D-glucopyranosyl-glycerol; phosphate

## Products
alpha-D-glucose 1-phosphate; glycerol

Name of this enzyme: glucosylglycerol phosphorylase (configuration-retaining)
EC 2.4.1.359
Class: Transferases > Glycosyltransferases > Hexosyltransferases
Systematic name: 2-O-alpha-D-glucopyranosyl-glycerol:phosphate alpha-D-glucosyltransferase (configuration-retaining)
Also called: 2-O-alpha-D-glucosylglycerol phosphorylase (retaining)

## Comment
The enzyme, characterized from the halotolerant bacterium Marinobacter adhaerens, is likely responsible for degradation of the compatible solute 2-O-alpha-D-glucopyranosyl-glycerol when the environmental salt concentration decreases. cf. EC 2.4.1.332, 1,2-alpha-glucosylglycerol phosphorylase.

## Orthologs
glucosylglycerol phosphorylase (configuration-retaining) (K23079)

## History
EC 2.4.1.359 created 2018

## References
Franceus J et al. Exploring the sequence diversity in glycoside hydrolase family 13_18 reveals a novel glucosylglycerol phosphorylase. Appl Microbiol Biotechnol 102:3183-3191 (2018) PMID:29470619
